C1c-C4a:C1c-*:C1c+O1a-C1c+O4a
KEGG reaction class RC00604 (atom-type changes at the reaction centre, the different atoms and the matched atoms)

[Substrate-product pairs]
D-Erythrose 4-phosphate / Sedoheptulose 7-phosphate
(S)-Lactaldehyde / L-Rhamnulose 1-phosphate
D-Erythrose 4-phosphate / Sedoheptulose 1,7-bisphosphate
(S)-Lactaldehyde / L-Fuculose 1-phosphate

[Reactions]
Sedoheptulose 7-phosphate + D-Glyceraldehyde 3-phosphate <=> D-Erythrose 4-phosphate + D-Fructose 6-phosphate (R08575)
Sedoheptulose 7-phosphate + D-Glyceraldehyde 3-phosphate <=> D-Erythrose 4-phosphate + beta-D-Fructose 6-phosphate (R01827)
L-Rhamnulose 1-phosphate <=> Glycerone phosphate + (S)-Lactaldehyde (R02263)
Sedoheptulose 1,7-bisphosphate <=> Glycerone phosphate + D-Erythrose 4-phosphate (R01829)
L-Fuculose 1-phosphate <=> Glycerone phosphate + (S)-Lactaldehyde (R02262)

[Pathways]
Pentose phosphate pathway (rn00030)
Fructose and mannose metabolism (rn00051)
Carbon fixation by Calvin cycle (rn00710)
Metabolic pathways (rn01100)
Biosynthesis of secondary metabolites (rn01110)
Microbial metabolism in diverse environments (rn01120)
Carbon metabolism (rn01200)
Biosynthesis of amino acids (rn01230)

[Orthologs]
transaldolase [EC:2.2.1.2] (K00616)
fructose-bisphosphate aldolase, class I [EC:4.1.2.13] (K01623)
fructose-bisphosphate aldolase, class II [EC:4.1.2.13] (K01624)
L-fuculose-phosphate aldolase [EC:4.1.2.17] (K01628)
rhamnulose-1-phosphate aldolase [EC:4.1.2.19] (K01629)
fructose-bisphosphate aldolase, class I [EC:4.1.2.13] (K11645)
transaldolase / glucose-6-phosphate isomerase [EC:2.2.1.2 5.3.1.9] (K13810)
